FERM domain-containing protein 3/5
KEGG ortholog K23969
Symbol: FRMD3_5

Diseases
* Neurodevelopmental disorder with movement abnormalities or hypotonia (H02397)

Functional classification
* KEGG Orthology (KO) > Brite Hierarchies > Protein families: signaling and cellular processes > Domain-containing proteins not elsewhere classified
* Domain-containing proteins not elsewhere classified > Other domain-containing proteins > FERM domain-containing proteins

Genes in model organisms
* Homo sapiens (human): FRMD3, FRMD5
* Mus musculus (house mouse): Frmd5, Frmd3
* Drosophila melanogaster (fruit fly): Frmd5
* Rattus norvegicus (rat): Frmd3, Frmd5
* Danio rerio (zebrafish): frmd3, frmd5b, frmd5a

References
* Ni X et al. Molecular cloning and characterization of the protein 4.1O gene, a novel member of the protein 4.1 family with focal expression in ovary. J Hum Genet 48:101-6 (2003) doi:10.1007/s100380300015
* Wang T et al. FERM-containing protein FRMD5 is a p120-catenin interacting protein that regulates tumor progression. FEBS Lett 586:3044-50 (2012) doi:10.1016/j.febslet.2012.07.019
